Reaction: 2 Reduced glutathione + 2,5-Dichlorohydroquinone <-> Oxidized glutathione + HCl + Chlorohydroquinone (SABIO-RK)